Pathway for triterpenoid saponin biosynthesis in S
Rap1 overexpression boosts triterpenoid saponin production in yeast by enhancing precursor supply and heterologous gene expression. Ji-Young Byun, et al. Microb Cell Fact. 2025;24(NA). PMC11849169, F1

Pathway for triterpenoid saponin biosynthesis in S. cerevisiae. Cytosolic acetyl-CoA, produced via glycolysis and the PDH bypass, is converted to isopentenyl diphosphate (IPP) and dimethylallyl diphosphate (DMAPP) through the MVA pathway. These intermediates then proceed through the sterol biosynthesis pathway, where after the production of 2,3-oxidosqualene (OSQ), they are diverted into the triterpenoid biosynthetic branch, leading to the synthesis of triterpenoid saponins. HXT, Hexose transporter; HXK, Hexokinase; PGI, Phosphoglucose isomerase; PFK, Phosphofructokinase; FBA, Fructose-1,6-bisphosphate aldolase; TPI, Triose phosphate isomerase; TDH, Glyceraldehyde-3-phosphate dehydrogenase; PGK, 3-Phosphoglycerate kinase; GPM, Phosphoglycerate mutase; ENO, Enolase; PYK, Pyruvate kinase; PDC, Pyruvate decarboxylase; ALD, Aldehyde dehydrogenase; ACS, Acetyl-CoA synthetase; HMGR, HMG-CoA reductase; OSCs, 2,3-oxidosqualene cyclases; CYP450s, Cytochrome P450s; UGTs, UDP-glycosyltransferases; G6P, Glucose-6-phosphate; F6P, Fructose-6-phosphate; F1,6BP, Fructose-1,6-bisphosphate; G3P, Glyceraldehyde-3-phosphate; DHAP, Dihydroxyacetone Phosphate; 1,3BPG, 1,3-Bisphosphoglycerate; 3PG, 3-Phosphoglycerate; 2PG, 2-Phosphoglycerate; PEP, Phosphoenolpyruvate; HMG-CoA, 3-hydroxy-3-methylglutaryl coenzyme A; FPP, Farnesyl pyrophosphate

Candidate Homo sapiens genes, from OCR of the figure and alias matching: KLHL27, TDH, PDC
